TGF-Beta-induced growth inhibition and apoptosis
TGF-β-Mediated Epithelial-Mesenchymal Transition and Cancer Metastasis. Yang Hao, et al. Int J Mol Sci. 2019 Jun;20(11):2767. PMC6600375, F2

TGF-β-induced growth inhibition and apoptosis. The TGF-β/SMAD pathway can arrest cells in the G1 phase of the cell cycle by modulating the expression of specific genes, including induction of 4EBP1, p15INK4b, p16INK4A, p21WAF1 and p57KIP2 and repression of Id proteins, E2F, c-MYC and CDC25a genes. The TGF-β/SMAD pathway can induce cell apoptosis by inducing the expression of proapoptotic genes, such as BCL-XL, BIM, BIK, SHIP and TIEG. The TGF-β activation of TAK-1 occurs via TRAF6 and the adaptor XIAP-mediated TAB/TAK-1 complex and GADD45β. Activation of NF-κB by the TAK pathway stimulates p38/JNK phosphorylation, which has been reported to lead to apoptosis. Additionally, the TGF-β signaling pathway can be coupled to the cell death machinery through ROS, autophagy activation (ATG-5/-6/-7), induction of DAPK expression, epigenetic changes and shortening of telomere length (regulating hTERT). Inhibitory signals are indicated with inhibitory red arrows; Stimulatory signals are indicated with green arrows. SMAD-mediated transcriptional events are indicated with the black arrow.

Possible Homo sapiens genes, matched automatically to the figure's text: SMAD4, XIAP, SMAD2, SMAD3, TRAF6, BIK, DAPK1, CDC25A
